PD01352 (cpd29465) in ModelSEED biochemistry

Consumed in:
- Uracil + PD01352 <=> CPLX0-7651 (rxn28704)
- Thymine + PD01352 <=> CPLX0-8058 (rxn28753)